MNXR190043: nitrite:acceptor oxidoreductase

Reaction: nitrite (MNXM107) + A (MNXM35) + H2O (WATER) = AH2 (MNXM1102421) + nitrate (MNXM732398)
Not balanced or not checked.
EC numbers: 1.7.99.4 (Transferred entry: 1.7.1.1, 1.7.1.2, 1.7.1.3, 1.7.5.1, 1.7.7.2 and 1.9.6.1)

The same reaction in each source database:
- ModelSEED rxn14358 (nitrite:acceptor oxidoreductase; R00798): H2O + Nitrite + A = Nitrate + AH2
